Alpha-ketoglutarate-dependent taurine dioxygenase (tauD, b0368, UniProt P37610); also called 2-aminoethanesulfonate dioxygenase, Sulfate starvation-induced protein 3, SSI3

Organism: Escherichia coli K-12 MG1655
EC: 1.14.11.17
General function: Involved in oxidoreductase activity
Specific function: Catalyzes the conversion of taurine and alpha ketoglutarate to sulfite, aminoacetaldehyde and succinate. Required for the utilization of taurine (2-aminoethanesulfonic acid) as an alternative sulfur source. Pentane-sulfonic acid, 3- (N-morpholino)propanesulfonic acid and 1,3-dioxo-2- isoindolineethanesulfonic acid are also substrates for this enzyme

Metabolites:
alpha-Ketoglutarate; Aminoacetaldehyde; Carbon dioxide; Hydrogen ion; Oxoglutaric acid; Oxygen; Succinic acid; Sulfite; Taurine

Gene Ontology:
Function: catalytic activity; oxidoreductase activity
Process: metabolic process; oxidation reduction

References:
PMID 9278503, PMID 7984428, PMID 9287300, PMID 11955067, PMID 16738553, PMID 2656410, PMID 8774726, PMID 8808933